Enzyme: ribonuclease E
EC 3.1.26.12
Class: Hydrolases > Acting on ester bonds > Endoribonucleases producing 5'-phosphomonoesters
Also called: endoribonuclease E; RNase E; Rne protein

Reaction:
Endonucleolytic cleavage of single-stranded RNA in A- and U-rich regions

Comment:
RNase E is a bacterial ribonuclease that plays a role in the processing of ribosomal RNA (9S to 5S rRNA), the chemical degradation of bulk cellular RNA, the decay of specific regulatory, messenger and structural RNAs and the control of plasmid DNA replication [1]. The enzyme binds to monophosphorylated 5' ends of substrates but exhibits sequential cleavages in the 3' to 5' direction [1]. 2'-O-Methyl nucleotide substitutions at RNase E binding sites do not prevent binding but do prevent cleavage of non-modified target sequences 5' to that locus [1]. In Escherichia coli, the enzyme is found in the RNA degradosome. The C-terminal half of the protein contains binding sites for the three other major degradosomal components, the DEAD-box RNA helicase Rh1B, enolase (EC 4.1.1.11) and polynucleotide phosphorylase (EC 2.7.7.8).

Orthologs:
ribonuclease E (rne, K08300): E. coli rne

History:
EC 3.1.26.12 created 2008

References:
Feng Y et al. The catalytic domain of RNase E shows inherent 3' to 5' directionality in cleavage site selection. Proc Natl Acad Sci U S A 99:14746-51 (2002) PMID:12417756
Ehretsmann CP et al. Specificity of Escherichia coli endoribonuclease RNase E: in vivo and in vitro analysis of mutants in a bacteriophage T4 mRNA processing site. Genes Dev 6:149-59 (1992) PMID:1730408
Cormack RS et al. RNase E activity is conferred by a single polypeptide: overexpression, purification, and properties of the ams/rne/hmp1 gene product. Proc Natl Acad Sci U S A 90:9006-10 (1993) PMID:8415644
Vanzo NF et al. Ribonuclease E organizes the protein interactions in the Escherichia coli RNA degradosome. Genes Dev 12:2770-81 (1998) PMID:9732274
Steege DA. Emerging features of mRNA decay in bacteria. RNA 6:1079-90 (2000) PMID:10943888
Callaghan AJ et al. Quaternary structure and catalytic activity of the Escherichia coli ribonuclease E amino-terminal catalytic domain. Biochemistry 42:13848-55 (2003) PMID:14636052
